Prot-Glycinamides (cpd27925) in ModelSEED biochemistry

formula C4H8N3O2R2, charge 1; SMILES *[NH2+][C@@H](*)C(=O)NCC(N)=O

Synonyms: a [protein] C-terminal glycinamide; a peptidyl C-terminal glycinamide

MetaCyc Prot-Glycinamides

Consumed in:
- H2O + Prot-Glycinamides <=> 2-aminoacetamide + Peptides (rxn20514, EC 3.4.19.2)
- H2O + Prot-Glycinamides <=> 2-aminoacetamide + C-terminal-Amino-Acids (rxn44225, EC 3.4.19.2)